Ortholog: akuammiline synthase 1
KEGG ortholog K27839
Symbol: AKS1
EC: 2.3.1.322

Reactions catalysed:
* Acetyl-CoA + Rhazimol <=> CoA + Akuammiline (R13362)

Pathways:
* Indole alkaloid biosynthesis (map00901)
* Biosynthesis of secondary metabolites (map01110)

Functional classification:
* Enzymes > 2. Transferases > 2.3  Acyltransferases > 2.3.1  Transferring groups other than aminoacyl groups > 2.3.1.322  akuammiline synthase

References:
* Wang Z et al. Deciphering and reprogramming the cyclization regioselectivity in bifurcation of indole alkaloid biosynthesis. Chem Sci 13:12389-12395 (2022) doi:10.1039/d2sc03612f
